Curated chemical-gene interactions, Comparative Toxicogenomics Database
Organism: Homo sapiens

The compound results in increased activity of protein:
- TRPV1 (PMID 12569099)

Interactions in context:
- the compound inhibits the reaction [TGFB1 protein results in increased expression of COL1A1 mRNA] (PMID 27936102)
- 3-(4-t-butylphenyl)-N-(2,3-dihydrobenzo(b)(1,4)dioxin-6-yl)acrylamide inhibits the reaction [the compound promotes the reaction [TRPV1 protein results in increased uptake of Calcium]] (PMID 15615864)
- iodoresiniferatoxin inhibits the reaction [the compound results in increased activity of TRPV1 protein] (PMID 12569099)
- iodoresiniferatoxin inhibits the reaction [[the compound results in increased activity of TRPV1 protein] which results in increased uptake of Calcium] (PMID 12569099)
- [the compound results in increased activity of TRPV1 protein] which results in increased uptake of Calcium (PMID 12569099)

Compound: N-oleoyldopamine (MeSH C488796)
